A KEGG ortholog group

## Pathways
- Autophagy - animal (map04140)
- Phagosome (map04145)

## Functional classification
- KEGG Orthology (KO) > Brite Hierarchies > Protein families: genetic information processing > Membrane trafficking
- Membrane trafficking > Autophagy > Other autophagy associated proteins > Others

The ortholog described above: UV radiation resistance-associated gene protein
KEGG ortholog K21249
Symbol: UVRAG

## Genes in model organisms
- Homo sapiens (human): UVRAG
- Mus musculus (house mouse): Uvrag
- Drosophila melanogaster (fruit fly): Uvrag
- Caenorhabditis elegans (nematode): Y34B4A.2
- Arabidopsis thaliana (thale cress): AT2G32760
- Rattus norvegicus (rat): Uvrag
- Danio rerio (zebrafish): uvrag
- Schizosaccharomyces pombe (fission yeast): vps38
- Oryza sativa japonica (Japanese rice): 4339166, 4342067

## References
- Iida A et al. Identification of a gene disrupted by inv(11)(q13.5;q25) in a patient with left-right axis malformation. Hum Genet 106:277-87 (2000) doi:10.1007/s004390000245
- Zhao Z et al. A dual role for UVRAG in maintaining chromosomal stability independent of autophagy. Dev Cell 22:1001-16 (2012) doi:10.1016/j.devcel.2011.12.027
